Module: Threonine biosynthesis, aspartate => homoserine => threonine
KEGG module M00018
Class: Pathway modules > Amino acid metabolism > Serine and threonine metabolism

## Reaction steps
1) L-Aspartate => 4-Phospho-L-aspartate. ATP + L-Aspartate <=> ADP + 4-Phospho-L-aspartate (R00480, EC 2.7.2.4); catalysed by aspartate kinase (lysC, K00928), bifunctional aspartokinase / homoserine dehydrogenase 1 (thrA, K12524), bifunctional aspartokinase / homoserine dehydrogenase 2 (metL, K12525), bifunctional diaminopimelate decarboxylase / aspartate kinase (lysAC, K12526). Genes: budding yeast HOM3; Arabidopsis AK3, AK-LYS1, CARAB-AK-LYS, AK-HSDH_I, AK-HSDH_II; E. coli lysC, thrA, metL.
2) 4-Phospho-L-aspartate => L-Aspartate 4-semialdehyde. L-Aspartate 4-semialdehyde + Orthophosphate + NADP+ <=> 4-Phospho-L-aspartate + NADPH + H+ (R02291, EC 1.2.1.11); catalysed by aspartate-semialdehyde dehydrogenase (asd, K00133). Genes: budding yeast HOM2; Arabidopsis AT1G14810; E. coli asd.
3) L-Aspartate 4-semialdehyde => L-Homoserine. L-Homoserine + NAD+ <=> L-Aspartate 4-semialdehyde + NADH + H+ (R01773, EC 1.1.1.3); catalysed by homoserine dehydrogenase (hom, K00003), bifunctional aspartokinase / homoserine dehydrogenase 1 (thrA, K12524), bifunctional aspartokinase / homoserine dehydrogenase 2 (metL, K12525). Genes: budding yeast HOM6; Arabidopsis AK-HSDH_I, AK-HSDH_II; E. coli thrA, metL. Alternatively: L-Homoserine + NADP+ <=> L-Aspartate 4-semialdehyde + NADPH + H+ (R01775, EC 1.1.1.3); catalysed by homoserine dehydrogenase (hom, K00003), bifunctional aspartokinase / homoserine dehydrogenase 1 (thrA, K12524), bifunctional aspartokinase / homoserine dehydrogenase 2 (metL, K12525). Genes: budding yeast HOM6; Arabidopsis AK-HSDH_I, AK-HSDH_II; E. coli thrA, metL.
4) L-Homoserine => O-Phospho-L-homoserine. ATP + L-Homoserine <=> ADP + O-Phospho-L-homoserine (R01771, EC 2.7.1.39); catalysed by homoserine kinase (thrB, K00872), phosphoserine / homoserine phosphotransferase (thrH, K02203), homoserine kinase type II (thrB2, K02204). Genes: budding yeast THR1; Arabidopsis HSK; E. coli thrB.
5) O-Phospho-L-homoserine => L-Threonine. O-Phospho-L-homoserine + H2O <=> L-Threonine + Orthophosphate (R01466, EC 4.2.3.1); catalysed by threonine synthase (thrC, K01733). Genes: budding yeast THR4; Arabidopsis AT1G72810, MTO2; E. coli thrC.

## Required orthologs, block by block
1) aspartate kinase (lysC, K00928) or bifunctional aspartokinase / homoserine dehydrogenase 1 (thrA, K12524) or bifunctional aspartokinase / homoserine dehydrogenase 2 (metL, K12525) or bifunctional diaminopimelate decarboxylase / aspartate kinase (lysAC, K12526)
2) aspartate-semialdehyde dehydrogenase (asd, K00133)
3) homoserine dehydrogenase (hom, K00003) or bifunctional aspartokinase / homoserine dehydrogenase 1 (thrA, K12524) or bifunctional aspartokinase / homoserine dehydrogenase 2 (metL, K12525)
4) homoserine kinase (thrB, K00872) or homoserine kinase type II (thrB2, K02204) or phosphoserine / homoserine phosphotransferase (thrH, K02203)
5) threonine synthase (thrC, K01733)

## Logical definition
(K00928,K12524,K12525,K12526) K00133 (K00003,K12524,K12525) (K00872,K02204,K02203) K01733

## Pathways
Glycine, serine and threonine metabolism (map00260)
Metabolic pathways (map01100)
Biosynthesis of secondary metabolites (map01110)
Biosynthesis of amino acids (map01230)
